calpeptin
Type: peptide

Targets:
1. calpain 1 [CAPN1] (inhibitor, inhibition; pIC50 8.3; human)
2. cathepsin K [CTSK] (inhibitor, inhibition; pIC50 10.0; human; PMID 14741275)
3. CoV 3C-like (main) protease (inhibitor, inhibition; pIC50 5.0; sars-cov-2; PMID 32541865)